Activation, AhR leads to Apoptosis
Key event relationship 2569, AOP-Wiki
Upstream event: Activation, AhR
Downstream event: Apoptosis

Taxa (evidence): Homo sapiens (high)
Life stages: Adults
Sex: Mixed (high)

Part of:
- Activation of the AhR leading to metastatic breast cancer (AOP 439)

Description:
KER 2569 Activation of the AhR leads to decreased apoptosis
Several studies have found that the activation of the AhR by stressors such as TCDD, can promote a decrease in apoptosis (KER1), which is a deleterious event with regards to cancer (Al-Dhfyan et al., 2017 Jan 19, Bekki et al., 2015). Additionally, an increase in cell death was found when blocking the AhR pathway using AhR silencing (RNA interference or knock-out), knockout cell lines or antagonists (CH223191 or alpha-naphthoflavone) (Goode et al., 2013 Dec 15, Al-Dhfyan et al., 2017 Jan 19, Bekki et al., 2015, Regan Anderson et al., 2018). The most frequently used assay to evaluate apoptosis was cytometry with the use of Annexin V: this was performed with ER-positive cells lines (MCF-7, T-47D), triple negative cell lines (MDA-MB-231, HS 578), cells over-expressing the Her2 (SK-BR-3) and cells lines derived from cancer samples from patients (Goode et al., 2013 Dec 15, Al-Dhfyan et al., 2017 Jan 19, Bekki et al., 2015, Regan Anderson et al., 2018, Fujisawa et al., 2011).
The concordance of the evidence was classified as “moderate” since the aim of most studies was to evaluate the capacity to survive in an apoptosis-promoting environment (i.e., chemotherapeutic drugs). Indeed, they assessed the resistance to chemotherapy agents such as doxorubicin and paclitaxel and found that the concomitant inactivation of the AhR pathway could decrease the resistance to these chemotherapy agents through an increase in cell death when compared to cells with a functional (or expressed at sufficient levels) AhR (Goode et al., 2013 Dec 15, Al-Dhfyan et al., 2017 Jan 19, Bekki et al., 2015, Regan Anderson et al., 2018, Fujisawa et al., 2011). Since the environment was modified by the presence of chemotherapy, the hypothesis of an alternative pathway cannot be completely discarded. It must be noticed that the exact biological mechanisms linking the activation of the AhR to the decrease in apoptosis remains unclear. Indeed, Anderson et al. suggested that the AhR interacts with the glucocorticoid receptor (GR) and the hypoxia inducible factor-2α (HIF-2α) (Regan Anderson et al., 2018). The presence of the GR is associated with a poor prognosis, notably in triple negative breast cancer (Pan et al., 2011, Moran et al., 2000 Feb 15). Indeed, this receptor is involved in survival and resistance to chemotherapy through up-regulation of c-myc, Bcl2 and Kruppel-like factor 5 (Pan et al., 2011, Wu et al., 2004, Li et al., 2017). Both GR and HIF 2α could be up regulated by the AhR. They then activate Brk (also known as PTK6), a ligand of EGFR (epidermal growth factor receptor), involved in the inhibition of apoptosis (Regan Anderson et al., 2018, Li et al., 2012). Another possible mechanism suggested by Bekki et al. is that the decrease in apoptosis was caused by the induction of cyclooxygenase 2 (COX-2) and the NF-κB subunit RelB (Bekki et al., 2015). They both prevent apoptosis through induction of Bcl2, an anti-apoptotic factor (Tsujii and DuBois, 1995, Vogel et al., 2007, Thomas et al., 2020, Baud and Jacque, 2008 Dec, Demicco et al., 2005 Nov, Wang et al., 2007 Apr, Liu et al., 2001 May 25).